Target: AP2M1
Organism: Homo sapiens
Identifier: Q96CW1
Protein name: AP-2 complex subunit mu

Regulation collected from pathway and interaction resources:
AAK1 (AP2-associated protein kinase 1) activates AP2M1 [ELM, HINT, HPRD, PhosphoSite, SIGNOR, Sparser, iPTMnet, phosphoELM; PMID 11877457, 33137362, 34315807, 25852190, 33961781, 11877461, 31905947]
BMP2K (BMP-2-inducible protein kinase) acts on AP2M1 [PhosphoSite, REACH; PMID 11877457, 16498080, 18158287, 33137362, 32792513]
GAK (Cyclin-G-associated kinase) acts on AP2M1 [HPRD, PhosphoPoint, SPIKE; PMID 10887964, 12010461, 16713569]
LRRK2 (Leucine-rich repeat serine/threonine-protein kinase 2) activates AP2M1 [SIGNOR, Sparser; PMID 34315807]
RNF111 (E3 ubiquitin-protein ligase Arkadia) activates AP2M1 [HuRI, SIGNOR; PMID 20965945]
Signalling regulators without a cited paper, each activates AP2M1: PPP3CA, PPP3CB, PPP3CC [Wang]
AR (Androgen receptor) regulates transcription of AP2M1 [DoRothEA-reviews, DoRothEA confidence A; PMID 17721441]
hsa-miR-224-5p targets the mRNA of AP2M1 [miRTarBase, miRecords; PMID 20065103]
Phosphorylation at Thr154 by AAK1 [HPRD, PhosphoSite, phosphoELM]
Phosphorylation at Thr156 by AAK1 [PhosphoSite, SIGNOR, Sparser, phosphoELM; PMID 11877461, 31905947, 34315807, 11877457]; LRRK2 [PhosphoSite, SIGNOR, Sparser; PMID 34315807]; BMP2K [PhosphoSite, REACH; PMID 32792513]
Binding partners, no direction known: ADRA1B [HPRD, Lit-BM-17, SPIKE; PMID 12644451, 16713569]; AP1B1 [HINT, Lit-BM-17; PMID 33961781, 7593184, 19380743, 24189400, 26186194]; AP2B1 [HINT, HPRD, IntAct, SPIKE; PMID 32719457, 33961781, 35271311, 12086608, 16189514, 30021884, 16713569]; AP2S1 [HINT, SPIKE; PMID 32719457, 33961781, 35271311, 16713569]; AQP4 [HPRD, Lit-BM-17; PMID 11742978]; ATG9A [HINT, IntAct; PMID 24603492, 37219487, 33436498, 34799561, 37100772]; CD22 [HPRD, SPIKE; PMID 12646615, 16713569]; CTLA4 [BioGRID, HINT, HPRD, InnateDB, LMPID, Lit-BM-17, MPPI, SPIKE; PMID 11583591, 9812899, 16476059, 9200449, 9256472, 16713569]; DAB2 [HPRD, SPIKE; PMID 11247302, 16713569]; DPPA2 [HPRD, SPIKE; PMID 16189514, 16713569]; EHD2 [HPRD, SPIKE; PMID 15182197, 16713569]; FURIN [HPRD, SPIKE; PMID 10593987, 16713569]; FXR2 [HINT, HPRD, IntAct, SPIKE; PMID 34133714, 16189514, 31515488, 16713569]; GRB2 [DOMINO, SPIKE; PMID 12577067, 17145710]; IKZF1 [HPRD, SPIKE; PMID 16189514, 16713569]; LAMP1 [HPRD, SPIKE; PMID 7569928, 16713569]; LY9 [HPRD, SPIKE; PMID 12621057, 16713569]; MED4 [HPRD, SPIKE; PMID 16189514, 16713569]; MEGF10 [BioGRID, HPRD, SPIKE; PMID 17643423, 12421765, 17145710]; NDRG1 [HPRD, SPIKE; PMID 17220478, 17145710]; RALBP1 [HINT, HPRD, IntAct, Lit-BM-17, SPIKE; PMID 10910768, 33961781, 35271311, 26186194, 16713569]; RPL22 [HuRI, SPIKE; PMID 16713569]; RRP12 [HPRD, SPIKE; PMID 12421765]; RSPH14 [HPRD, HuRI, IntAct, SPIKE; PMID 16189514, 32296183, 16713569]; RUNDC3A [HINT, HPRD, SPIKE; PMID 33961781, 16189514]; TBC1D5 [HINT, HPRD, IntAct, SPIKE; PMID 24603492, 16189514, 31515488, 16713569]; TGOLN2 [HINT, HPRD; PMID 10814565, 15254094, 15916959]; UTP25 [HINT, HuRI, IntAct; PMID 33961781, 32296183]

Intercellular roles and location: intracellular, plasma membrane
NetPath pathways: Ghrelin